amylomaltase (4-alpha-glucanotransferase, malQ, UniProt P15977)

Organism: Escherichia coli K-12
EC: 2.4.1.25

Function
Involved in 4-alpha-glucanotransferase activity. Transfers a segment of a (1->4)-alpha-D-glucan to a new position in an acceptor, which may be glucose or a (1->4)-alpha-D-glucan.

Reactions catalysed
D-Maltose + Maltotriose => Maltotetraose + D-Glucose